MNXR123762: reaction in the MetaNetX namespace

Reaction: lipoxin B4 (MNXM727336) = (7E,9E,11Z,13E,15S)-(5S,6S)-5,6-epoxyicosa-15-hydroxy-7,9,11,13-tetraenoate (MNXM819443) + H2O (WATER)
Mass and charge balanced.
Compounds:
- lipoxin B4 (MNXM727336; chebi:67031), C20H31O5, charge -1, SMILES CCCCC[C@H](O)[C@H](O)/C=C/C=C/C=C\C=C\[C@@H](O)CCCC(=O)[O-]
- (7E,9E,11Z,13E,15S)-(5S,6S)-5,6-epoxyicosa-15-hydroxy-7,9,11,13-tetraenoate (MNXM819443; metacycM:CPD-22260), C20H29O4, charge -1, SMILES CCCCC[C@H](O)/C=C/C=C\C=C\C=C\[C@@H]1O[C@@H]1CCCC(=O)[O-]
- H2O (WATER; mnx:WATER), H2O, charge 0, SMILES [H]O[H]

The same reaction in each source database:
- MetaCyc RXN66-493: (7E,9E,11Z,13E,15S)-(5S,6S)-5,6-epoxyicosa-15-hydroxy-7,9,11,13-tetraenoate + H2O => lipoxin B4
